BMPR2 and TGFB signaling pathways in PH
Signaling pathways and targeted therapy for pulmonary hypertension. Joseph Adu-Amankwaah, et al. Signal Transduct Target Ther. 2025;10(NA). PMC12209467, F2

BMPR2 and TGF-β signaling pathways in PH. a BMPR2 signaling pathway and targeted therapy in PH. Cathepsin L, hypoxia, MCT, and direct BMPR2 knockdown or mutations, inhibit BMPR2 signaling, which regulates GSDME, P53/PGC1-α, NOTCH, ERK, JNK, p38, PPARγ, miRNAs, STAT3, and SOD/ROS, leading to apoptosis or pyroptosis of PAECs and PMVECs in the early stage of PH, followed by hyperproliferation of PAECs, PMVECs and PASMCs. Additionally, EndMT, ECM remodeling (COL4 and COMP), contractile phenotype inhibition of PASMCs, and inflammation (IL-6, TNF, and HMGB1) are involved in PH progression. FK506, enzastaurin, follistatin, elafin, cathepsin l shRNA, seralutinib, AAV1.BMPR2, AAV1.SIN3a, isorhamnetin, GP130, DHEA, HJC0152, BMP9, RhBMP9 alleviate PH by upregulating or activating BMPR2 and its related pathways. b TGF-β signaling pathway and targeted therapy in PH. Su/Hx, galectin-3, Hypoxia, EVs derived from HIV-infected macrophages, IL-1β, H₂O₂, MCT and NBL1 upregulate TGF-β, which targets Smad2/3/4, or p38, decrease COL1, FN1, α-SMA, vimentin, OPN and PCNA, and increase Bcl-2, leading to ECM remodeling, proliferation, migration, anti-apoptotic, EndMT. Sotatercept, ginsenoside Rg1, aspirin, danshensu, berberine, IPA, pioglitazone, IN-1233, SB525334, and SD-208 mitigate PH by modulating TGF-β signaling. PASMC pulmonary artery smooth muscle cell, PAEC pulmonary artery endothelial cell, PMVEC pulmonary microvascular endothelial cell, PAF pulmonary artery fibroblast, BMPR2 bone morphogenetic protein receptor type 2, TGF-β transforming growth factor-β, FHIT fragile histidine triad, INHBA inhibin-β-A, ActA activin-A, GSDME gasdermin E, PGC-1α peroxisome proliferator-activated receptor gamma coactivator1-alpha, TFAM transcription factor A mitochondrial, Δψm mitochondrial membrane potential, ILK integrin-linked kinase, Smad small mothers against decapentaplegic, PFKFB3 6-phosphofructo-2-kinase/fructose-2,6-biphosphatase 3, ID1 inhibitor of differentiation 1, CRYAB a-crystallin B, nmMLCK non-muscle myosin light chain kinase, HMGA1 high mobility group at-hook 1, ERK extracellular signal-regulated kinase, JNK c-Jun N terminal kinase, MCT monocrotaline, NF-κB nuclear factor kappa B, CircGSAP circular RNA-γ-secretase-activating protein, PPARγ peroxisome proliferator-activated receptorγ, PFKP phosphofructokinase 1 platelet isoform, Drp1 dynamin-related protein 1, HMGB1 high-mobility group box 1, TLR4 Toll-like receptor-4, COMP cartilage oligomeric matrix protein, SIN3a switch-independent 3a, DHEA dehydroepiandrosterone, HJC0152 a STAT3 inhibitor, GP130 Glycoprotein 130, Su/Hx SU5416-hypoxia, GDF growth and differentiation factor, FN1 fibronectin1, OPN osteopontin, COL1 type I collagen, ET-1 endothelin-1, PCNA proliferating cell nuclear antigen, NBL1 neuroblastoma suppressor of tumorigenicity 1, EV extracellular vesicle, TNF tumor necrosis factor, LTB4 leukotrieneB4, IPA Inactivated Pseudomonas aeruginosa, 5-HT 5-hydroxytryptamine, 5-LO 5-lipoxygenase, EndMT endothelial-to-mesenchymaltransition, Caspase cysteinyl aspartate specific proteinase, miR microRNA, COL4 collagen type IV

Candidate Homo sapiens genes, from OCR of the figure and alias matching: BMPR2, HMGA1, CAV1, ID1, GSAP, CRYAB, FHIT, INHBA, GSDME, NOTCH1, COMP, PFKFB3, TNF, ILK, SIN3A, STAT3, PFKP, NBL1, PCNA, FN1
